Endosulfan (part 1 of 2)
Rattus norvegicus, Comparative Toxicogenomics Database, MeSH D004726

Endosulfan results in decreased expression of mRNA:
- 9530082P21Rikl, A1cf, A2m, A2ml1, A3galt2, A630001G21Rikl, Aadac, Aard, Aass, Abat, Abca1, Abca6, Abca8, Abca8a, Abcc6, Abcc8, Abcd2, Abcd3, Abcg1, Abcg2, Abcg3l1, Abcg3l3, Abhd6, Abi3bp, Ablim3, Acaca, Acacb, Acad10, Acad11, Acadm, Acadvl, Acat1, Acat2, Ackr3, Ackr4, Acly, Aco1, Acot4, Acox2, Acsl1, Acsl3, Acsm3, Acsm5, Acss3, Acta1, Actb, Actc1, Actn3, Acvrl1, Acy3, Acyp2, Mapda, Adam11, Adam19, Adam22, Adam28, Adam8, Adam9, Adamts1, Adamts12, Adamts15, Adamts19, Adamts20, Adamts3, Adamts4, Adamtsl2, Adamtsl3, Adamtsl4, Add1, Srebf1, Add2, Add3, Adgra3, Adgrg1, Adgrg2, Adgrl1, Adgrl2, Adgrl3, Adh7, Adhfe1, Adk, Adora1, Adtrp, Afap1l2, Aff3, Agbl2, Aggf1, Agl, Agmo, Ago4, Agpat3, Agpat4, Agrn, Agtr1a, Agxt2, Ahr, Aif1l, Akap13, Akap17b, Akap5, Akap7, Akr1c13, Akr1c14, Akr1c19, Akr1c3l1, Akr1d1, Akr7a2, Aldh1a1, Aldh1b1, Aldh3a2, Aldh5a1, Aldh6a1, Aldh8a1, Aldob, Aldoc, Alox5, Alpk1, Alpk2, Alpk3, Amigo2, Amot, Amotl2, Amph, Amy1, Anapc4, Angpt1, Angptl1, Angptl2, Angptl3, Angptl4, Ank1, Ankfy1, Ankrd1, Ankrd13d, Ankrd22, Ankrd23, Ankrd40, Ankrd44, Anks4b, Ano3, Ano4, Anpep, Anxa1, Anxa13, Anxa6, Ap1m2, Ap1s2, Ap1s3, Apaf1, Apbb1, Apbb3 (PMID 29391264)
- Apeg3, Apoa5, Apob, Apobec1, Apobec3, Apol3l1, Appl2, Aqp7, Arc, Arg1, Arhgap18, Arhgap20, Arhgap28, Arhgap29, Arhgap35, Arhgap44, Arhgef10, Arhgef11, Arhgef12, Arhgef26, Arhgef28, Arhgef37, Arhgef6, Arid5a, Arl1, Arl16, Arl6, Armh4, Arnt2, Arpp21, Arrdc2, Arrdc4, Art4, Asah2, Asb12, Aspa, Aspm, Aspn, Ass1, Atcay, Atg10, Atl1, Atl3, Atoh8, Atp11c, Atp1a2, Atp1b1, Atp2b4, Atp2c1, Atp6ap1l, Atp6v1c2, Atp7b, Atp8b1, Atp8b2, Atp9b, Atpaf1, B3galt1, B3galt5, B3gnt5, B4galt2, Baat, Bace2, Bbs12, Bcam, Bche, Bcl2, Bcl3, Bcl9, Bco1, Bco2, Bcorl1, Bdh1, Bdkrb1, Bdnf, Bex3, Bhmt, Bhmt2, Bicc1, Bik, Birc3, Birc6, Birc7, Bmf, Bmp1, Bmp10, Bmp3, Bmp4, Bmper, Bmx, Brwd3, Btg2, Btnl2, C10h17orf75, C10h1orf35, C13h1orf115, C13h1orf21, C17h5orf24, Clmb, C1qb, C1qc, C1qtnf1, C1qtnf6, C1qtnf7, C1r, C1s, C2cd2, Miso1, C2h5orf34, C4bpa, C4bpb, C5, C5ar2, C5h1orf210, C6, C8a, C8h11orf65, Cabcoco1, Cacna2d4, Cacnb2, Cadm3, Cadps2, Calcb, Cald1, Calhm5, Calhm6, Calml4, Camk1d, Camsap3, Camta2, Capn9, Ca13, Ca14, Ca3, Ca5b, Carmil1, Carmil3, Casp12, Casp3, Casq1, Cast, Castor1, Cav3, Cavin1, Cavin2, Cblc, Cbln3, Cbr4, Cbs, Cbx6, Cby1 (PMID 29391264)
- Ccdc122, Ccdc125, Ccdc138, Ccdc141, Ccdc157, Ccdc28b, Ccdc38, Ccdc68, Ccdc80, Ccl2, Ccl20, Ccl6, Ccl7, Ccl9, Ccn1, Ccn3, Ccn5, Ccnd1, Ccne2, Ccng2, Ccni, Ccnyl1, Cd1d1, Cd209a, Cd209f, Cd276, Cd28, Cd302, Cd34, Cd47, Cd59b, Cd72, Cd80, Cdc14a, Cdc14b, Cdc25c, Cdc42bpg, Cdc42ep2, Cdc42ep5, Cdca3, Cdh1, Cdh11, Cdh12, Cdh2, Cdhr5, Cdk1, Cdk14, Cdk18, Cdkl2, Cdkn2b, Cdon, Ceacam16, Ceacam4, Celsr2, Cemip, Cemip2, Cenpa, Cenpf, Cep70, Cep89, Cerk, Cert1, Ces2e, Ces2h, Ces4a, Cfap100, Cfap126, Cfap300, Cfap52, Cfap53, Cfap69, Cfap70, Cfap77, Cfap95, Cfh, Cfhr1, Cfhr4, Cgn, Cgref1, Chd6, Chfr, Chn2, Chrnb4, Chst10, Chst14, Chsy1, Chsy3, Cideb, Cidec, Cish, Cited4, Ckb, Cks2, Clcn4, Cldn1, Cldn14, Clec11a, Clec14a, Clec3b, Clic2, Clic3, Clmn, Clstn1, Clybl, Cmklr1, Cmtm3, Cmya5, Cnih2, Cnksr3, Cnn1, Cnn2, Cnp, Cntln, Cntn2, Cntn3, Cntnap1, Cntrl, Cobl, Col14a1, Col18a1, Col1a2, Col27a1, Col3a1, Col4a1, Col4a2, Col4a3, Col4a4, Col4a5, Col5a1, Col5a3, Col6a1, Col6a2, Col6a6, Comt, Copz2, Coq3, Coq8a, Corin, Coro2b, Cox4i2, Cp, Cpb2, Cpd, Cped1, Cplane1, Cplx2, Cpn2, Cpne1, Cpne3, Cps1 (PMID 29391264)
- Cpxm1, Cr1l, Crabp2, Crb3, Creb3l3, Creb5, Crebl2, Crim1, Crmp1, Crot, Crp, Crtap, Cryz, Csad, Csf1, Csgalnact1, Csnk1g1, Csrp2, Ctc1, Ctnna2, Ctnnal1, Ctnnd1, Ctps2, Ctsh, Cttnbp2nl, Cux1, Cux2, Cx3cl1, Cxcl11, Cxcl12, Cxcl16, Cxcl17, Cxcl2, Cxxc4, Cyb561, Cyba, Cyfip2, Cygb, Cyp11b2, Cyp1a1, Cyp2c22, Cyp2d4, Cyp2f4, Cyp2j10, Cyp2j4, Cyp39a1, Cyp4a2, Cyp4f37, Cyp4f4, Cyp4v3, Cyp7a1, Cyp7b1, Cyp8b1, Daam1, Dab1, Dab2, Dagla, Dapp1, Dbi, Dbn1, Dclre1a, Dcun1d4, Ddah2, Ddc, Ddhd2, Ddr2, Ddx25, Dennd11, Dennd2b, Dennd2d, Dennd6a, Depp1, Deptor, Dglucy, Dhcr7, Dhfr, Dhrs7, Dhx32, Dhx58, Dhx9, Disp2, Dkk2, Dlc1, Dlg2, Dmd, Dmxl2, Dnaaf9, Dnah1, Dnah17, Dnah6, Dnah9, Dnai7, Dnajc24, Dnajc27, Dnase1l3, Dnmt3b, Dock1, Dock4, Dock7, Dpep1, Dpp4, Dpy19l3, Dpys, Drc3, Dse, Dsp, Dtna, Dtx3l, Dtx4, Dusp10, Dusp19, Dusp26, Dync1i1, Dync1li2, Dync2h1, Dync2li1, Dyrk1b, Dyrk2, Dysf, Dzip3, Ebf2, Ebp, Ece1, Ech1, Echdc2, Eci1, Ecrg4, Ect2, Eda2r, Edn1, Eeig2, Efemp1, Efhc2, Efna4, Efnb1, Egln3, Egr1, Egr2, Ehd3, Ehhadh, Lbp, Ei24, Eif2ak3, Eif4e3, Elk3, Ell3, Elovl2, Eml2, Eml4, Eml5, Eml6 (PMID 29391264)
- Emx2, Enc1, Entpd1, Entpd8, Epb41l2, Epb41l4a, Epha1, Epha3, Epha4, Ephb4, Ephb6, Ephx2, Epn3, Erbb2, Erbb3, Erc1, Erich5, Esam, Esco2, Etfdh, Etfrf1, Etl4, Etnk1, Etnppl, Ets1, Etv4, Evc, Evl, Exoc4, Ext1, Extl2, Eya4, Ezh2, F11, F11r, F13a1, F13b, F3, Tf, Faah, Fabp2, Fads1, Fads2, Fah, Fam111a, Fam114a1, Fam114a1l1, Fam117b, Fam131a, Fam131b, Fam13a, Fam149a, Fam171a2, Fam180a, Fam76a, Fam89a, Far1, Fas, Fat4, Fbln1, Fbn1, Fbn2, Fbp1, Fbxl17, Fbxo10, Fbxo11, Fbxo16, Fbxo32, Fer, Fga, Fgb, Fgf1, Fgf13, Fgf21, Fgfr2, Fgfr3, Fgfr4, Fgfrl1, Fgg, Fggy, Fgr, Fhl1, Fhl2, Fhl3, Fhod3, Fibin, Fign, Filip1l, Fkbp14, Fkbp7, Fkbp9, Fli1, Flnb, Fmo1, Fmo2, Fmo3, Fmo6, Fn1, Foxm1, Foxo1, Fras1, Frem1, Frmd4b, Frmpd4, Frzb, Fst, Ftcd, Fut8, Fyttd1, Fzd2, Fzd4, Fzd6, G0s2, Gabra1, Gabra2, Gal3st1, Galnt1, Galnt11, Galnt13, Galnt5, Gas2, Gas6, Drc4, Gask1b, Gata3, Gatd1, Gbp2, Gbp3, Gbp4, Gbp5, Gbp6, Gcgr, Gckr, Gcnt2, Gda, Gdf6, Gfap, Ghr, Gimd1, Gipc3, Gja1, Gja5, Gjb1, Glb1, Glb1l, Gldc, Gli2, Glis2, Glod4, Gls2, Glt1d1 (PMID 29391264)
- Glt8d1, Glt8d2, Glul, Glyat, Glyatl2, Glyctk, Gna14, Gnat3, Gnb5, Gng11, Gng13, Gnpnat1, Gns, Golim4, Golm1, Got1l1, Gpam, Gpc4, Gper1, Gphn, Gpld1, Gpm6a, Gpr135, Gpr146, Gpr39, Gpr85, Gpr88, Gprasp2, Gprasp3, Gprin3, Gpsm2, Gpx8, Grem2, Grhl3, Gria3, Grik5, Gsap, Gsta6, Gstt3, Qtman, Gtf2i, Gtf3c1, Gucy1a1, Gucy1a2, Gucy1b2, Gucy2c, Gusb, Gxylt2, Gypc, H1f10, H6pd, Hadh, Hamp, Hao1, Hao2, Hcar1, Hdac1, Hdac5, Hdac8, Hdc, Hddc3, Hecw2, Helz2, Herc3, Hexa, Hey2, Hfe, Hgd, Hhipl1, Hipk2, Hivep2, Hjv, Hmbs, Hmgb3, Hmgcs2, Hmgn5, Hnf4g, Hnrnpa1, Hnrnph1, Hnrnph3, Hnrnpl, Hnrnpll, Hoga1, Homer1, Hpn, Hprt1, Hpx, Hr, Hs3st2, Hs6st1, Hs6st2, Hsd11b2, Hsd17b6, Hsd3b5, Hsd3b7, Hspa1a, Htr1b, Htra1, Htt, Hyal1, Hykk, Icam1, Id2, Id4, Idh2, Idi1, Ido2, Idua, Ifi44, Ifi47, Ifit1bl, Ifit2, Ifitm3, Ifnlr1, Ift140, Ift56, Iftap, Igf1, Igfals, Igfbp2, Igfbp7, Igsf10, Igsf3, Igsf5, Igtp, Ihh, Ikbip, Ikbkb, Ikbke, Il11, Il15, Il17rc, Il17rd, Il18bp, Il19, Il1r1, Il1rl2, Il23r, Il27ra, Ilk, Inava, Inhba, Inka1, Inka2, Inpp1, Inpp5d, Inpp5f, Inppl1, Insc, Ints13 (PMID 29391264)
- Invs, Ip6k2, Iqce, Iqgap2, Iqgap3, Irak2, Irf1, Irf5, Irf6, Irf7, Irgm, Irx4, Itga11, Itga2b, Itga4, Itga6, Itga8, Itga9, Itgav, Itgb4, Itgb6, Itgbl1, Itih1, Itm2c, Itpka, Itpr1, Iyd, Izumo4, Jade2, Jag1, Jak3, Jam3, Junb, Kalrn, Kank2, Kank4, Kansl1l, Katnal2, Kcnd3, Kcne4, Kcnip4, Kcnk13, Kcnk2, Kcnma1, Kcnn2, Kcnrg, Kcns3, Kcnv2, Kctd18, Kiaa0319, Kiaa0825, Kif12, Kif1c, Kif23, Kif24, Kif26a, Kif26b, Kif5c, Kif7, Kif9, Kirrel1, Kitlg, Klf10, Klf12, Klhdc8a, Klhl12, Klhl13, Klhl23, Klhl24, Klhl31, Klhl36, Klhl5, Kmo, Kmt2a, Kpna3, Krcc1, Krt14, Kynu, L3hypdh, Lactb, Lamb2, Lamb3, Lamc1, Lamc2, Large1, Large2, Lax1, Lbh, Lca5, Lce1m, Lcn3, Ldhb, Ldhd, Ldlrad4, Lgals3bp, Lgi4, Lgsn, Lhfpl6, Lhx8, Limch1, Limk2, Lims2, Lin7a, Lix1l, Lman1l, Lmo2, Lox, Lpar1, Lpar4, Lpar6, Lpcat3, Lpgat1, Lpin1, Lpin2, Lpin3, Lpl, Lpp, Lrba, Lrch1, Lrch2, Lrp1, Lrp11, Lrp5, Lrrc1, Lrrc17, Lrrc4, Lrrc8c, Lrriq1, Lrrk1, Lrrn4, Lrsam1, Lrtm2, Lsamp, Lsr, Ltbp2, Lum, Lurap1l, Lvrn, Lxn, Ly6e, Ly75, Lypd1, Lztr1, Mab21l1, Mab21l3, Mab21l4, Macf1, Mad1l1, Maged1, Maged2 (PMID 29391264)
- Magee1, Magee2, Mageh1, Magel2, Magi1, Magi3, Mal2, Malt1, Man1a1, Man2a2, Maob, Map1b, Map2, Map2k6, Map3k1, Map3k13, Map3k4, Map3k5, Map3k7cl, Map3k8, Map4k5, Map7d3, Map9, Mapk11, Mapk12, Mapk4, Mapt, Marchf2, Marchf3, Marchf4, Marcksl1, Masp1, Mat1a, Matn2, Matn4, Mbd5, Mbl1, Mbnl3, Mboat1, Mbp, Mcc, Mccc1, Mccc2, Mcee, Mcf2, Mcf2l, Mcm5, Mdp1, Me3, Mecom, Meis3, Mettl14, Mfap2, Mfn1, Mfrp, Mfsd6, Mgll, Mgst3, Mical1, Mical2, Micall2, Mid1, Mier1, Minar2, Mipep, Mk1, Mki67, Mlc1, Mmachc, Mmp14, Mmp17, Mmp20, Mmut, Mn1, Mnda, Moap1, Morc1, Morn1, Mov10, Mpdz, Mpp7, Mrap, Mrc1, Mrgprb2, Mrgprb3l, Mrgprf, Mrps14, Ms4a18, Ms4a4a, Ms4a6bl1, Msc, Msn, Msrb3, Mst1r, Mtarc1, Mterf2, Mtmr11, Mtmr9, Mtr, Mtrfr, Mttp, Mtus1, Mvp, Mxd1, Mxd4, Mxra7, Mybpc3, Mybph, Mycbp, Myef2, Myh10, Myh14, Myl12b, Myl4, Mylip, Mylk, Myo16, Myo1d, Myo5b, Myo6, Myof, Myoz1, Myrf, N4bp2, N4bp3, Naalad2, Nab2, Nacc2, Nadsyn1, Nap1l5, Naprt, Nat1, Nav2, Nbeal1, Ncald, Nceh1, Nckap5, Ncoa7, Ndc80, Ndrg2, Ndst1, Necab1, Nectin1, Nectin4, Nedd9, Nefl, Nek11, Nek8, Nes, Net1 (PMID 29391264)
- Neu3, Neurl3, Nexn, Nf2, Nfat5, Nfatc2, Nfe2l1, Nfia, Nfib, Nfkb1, Nfkb2, Nfkbia, Nfkbie, Nfkbiz, Ngef, Ngf, Ngly1, Nhlrc2, Nid1, Ninl, Nipsnap1, Nit2, Nlrc4, Nme3, Nme7, Nmrk1, Nmur1, Nnt, Noct, Nod1, Nol4l, Nostrin, Nox4, Npas2, Npffr2, Nphp4, Npr1, Npr3, Nptx1, Nqo2, Nr1h3, Nr1h4, Nr1i2, Nr2f6, Nradd, Nrbp1, Nrbp2, Nrde2, Nrep, Nrk, Nsg1, Nt5c1b, Nt5c2, Nt5dc1, Nt5e, Ntf3, Ntf4, Ntn4, Ntng2, Nuak1, Nubpl, Nudt17, Nxpe1, Nxt2, Oas1a, Oaz2, Ociad2, Ocrl, Odad4, Ogdhl, Ogn, Olfml2b, Olfml3, Omd, Onecut1, Oplah, Orai3, Osbpl10, Osbpl5, Osbpl7, Osmr, Otc, Oxct1, P2rx5, P2rx6, P2rx7, P2ry10b, P3h3, P4ha3, Pabpc4l, Pacs1, Pah, Pak3, Palm2akap2, Pald1, Pam, Pamr1, Pan2, Papss2, Paqr3, Paqr4, Paqr6, Paqr8, Pard3b, Parn, Parp14, Parp9, Parva, Pask, Patj, Patz1, Pawr, Pax3, Pax8, Pbld1, Pbxip1, Pcbd1, Pcdh19, Pcdh20, Pcdhb2, Pcdhb20, Pck1, Pcnx1, Pcolce, Pcp4l1, Pcsk9, Pcyt1b, Pcyt2, Pdcd4, Pde10a, Pde4b, Pde4d, Pde8a, Pdgfc, Pdgfra, Pdgfrl, Pdk1, Pdlim2, Pdlim3, Pdlim7, Pdzd2, Peg3, Per2, Per3, Pex7, Pfkfb1, Pgap4, Pgf, Pgm3, Phactr2 (PMID 29391264)
- Phf20l1, Phf24, Phka1, Phkb, Phtf1, Phtf2, Phyh, Phyhd1, Phykpl, Pi4kb, Pid1, Pigg, Pign, Pigx, Pih1d2, Pik3ap1, Pik3c2a, Pik3c2g, Pik3r3, Pik3r4, Pim2, Pinlyp, Pip5k1c, Pipox, Pitpnm1, Pkd1l1, Pkd2, Pkdcc, Pkhd1l1, Pkia, Pklr, Pkp1, Pkp3, Pkp4, Pla2g12b, Pla2g15, Pla2g3, Pla2r1, Plaat1, Plac1, Plat, Plcb1, Plcb4, Plce1, Plcl1, Plcxd3, Pld1, Plek2, Plekha3, Plekhg1, Plekhg2, Plekhg5, Plekho2, Plekhs1, Plgrkt, Plin5, Plk2, Pllp, Pln, Plod2, Plpp3, Plscr1, Plscr4, Plxdc2, Plxna2, Plxnb1, Plxnb2, Pm20d1, Pml, Pnma1, Pnma2, Pnpla3, Pold3, Pomk, Pon3, Pou2af1, Ppa2, Ppargc1a, Ppfia2, Ppfibp1, Ppfibp2, Ppip5k1, Ppip5k2, Ppl, Ppp1r35, Ppp1r36, Ppp1r3b, Ppp1r3c, Ppp1r9a, Ppp2r3a, Ppt2, Prex2, Prickle1, Primpol, Prkag3, Prkd3, Prkdc, Prodh1, Prom1, Prorsd1, Pros1, Prox1, Prp15, Prrg1, Prrg4, Prrt2, Prss23, Prss35, Prss8, Prxl2c, Psd3, Psmb10, Psmb9, Psmc3ip, Pter, Ptger1, Ptger3, Ptges, Ptges3l, Ptgfr, Ptgs1, Ptgs2, Ptk2b, Ptn, Ptpn13, Ptpn14, Ptpn18, Ptpra, Ptprd, Ptprf, Ptprg, Ptprj, Ptprm, Ptprs, Ptprv, Ptprz1, Ptx3, Pwwp3b, Pxn, Pycard, Pygl, Pyroxd2, Qprt, Qrfprl, R3hdm4, Rab13, Rab15, Rab19, Rab38, Rab4a (PMID 29391264)
- Rabgap1l, Rai2, Ralgps1, Ramp1, Rapgef4, Raph1, Rara, Rarres1, Rarres2, Rasa3, Rasgef1b, Rasgrp3, Rasl10a, Rasl11b, Rassf4, Rassf9, Rbbp8, Rbbp9, Rbfox1, Rcan1, Rcbtb2, Rcn2, Rcsd1, Reg4, Relb, Resf1, Retreg3, Rflnb, Rftn2, Rfx3, Rfx5, Rgcc, RGD1309362, Rgl1, Rgma, Rgs10, Rgs12, Rgs3, Rhbdf1, Rhob, Rhobtb1, Rhobtb3, Rhoc, Rhoj, Rhoq, Rig1, Rilp, Rims2, Rin2, Ripor3, Rnase4, Rnaseh2a, Rnf112, Rnf141, Rnf144b, Rnf150, Rnf213, Rnf32, Rnf39, Ropn1, Rorb, Rorc, Ros1, Rp1, Rpgrip1l, Rps6kl1, Rrm2b, Rsph9, Rsu1, RT1-DMb, RT1-S3, Rtkn, Rtl6, Rtn4rl1, Rtp4, Rundc3a, Rup2, Rusf1, Rxrg, S100a13, S100a5, S1pr1, S1pr2, Sall2, Samtor, Sapcd1, Sardh, Scai, Scaper, Scara5, Scd, Scd2, Scd4, Scfd1, Scn1b, Scn5a, Scn7a, Scp2, Scrn1, Sctr, Sdc3, Sdc4, Sdr16c5, Sec14l2, Sec16b, Sec23a, Sec24d, Sec31b, Sectm1a, Sectm1b, Sel1l3, Sema3d, Sema4a, Sema4c, Sema4d, Sema4f, Sema4g, Septin8, Serinc5, Serpina10, Serpina5, Serpina7, Serpinb8, Serpinb9, Serpinf2, Serpinh1, Sertm1, Sesn1, Setx, Sez6, Sez6l2, Sfmbt2, Sfxn3, Sgcg, Sgk3, Sgsm2, Sh3bgr, Sh3bgrl, Sh3bp1, Shox2, Shroom2, Shroom4, Sidt2, Sipa1l1, Sirpa, Ska2, Skap2, Skil, Slc10a2, Slc10a5 (PMID 29391264)
- Slc10a6, Slc12a7, Slc13a4, Slc13a5, Slc14a1, Slc16a2, Slc16a4, Slc17a2, Slc1a3, Slc22a8, Slc25a10, Slc25a12, Slc25a15, Slc25a21, Slc25a23, Slc25a29, Slc25a4, Slc25a47, Slc26a2, Slc27a2, Slc28a2, Slc2a10, Slc2a12, Slc2a2, Slc2a4, Slc2a9, Slc30a10, Slc34a2, Slc35d2, Slc37a4, Slc38a4, Slc39a14, Slc39a8, Slc43a1, Slc44a2, Slc44a4, Slc45a3, Slc4a3, Slc4a4, Slc5a9, Slc6a13, Slc7a2, Slc7a4, Slc9a9, Slco1b2, Slco2a1, Slco2b1, Slco3a1, Slfn5, Slitrk2, Smad7, Smarca1, Smarca2, Smc1a, Smg6, Smim1, Smim24, Smim3, Smlr1, Smo, Smoc1, Smpd3, Smtn, Snai2, Snapc5, Sned1, Snx4, Sorbs2, Sort1, Sox5, Sox6, Sp110, Spag1, Sparc, Spata13, Spata24, Spata2L, Spata9, Specc1, Sphkap, Spon2, Spry1, Sptb, Sptbn1, Sqor, Srgap3, Sri, Srpra, Srpx, Srpx2, Ssbp2, Sstr3, St3gal2, St3gal3, St3gal5, St3gal6, St8sia3, Stab1, Stac, Stap2, Stard9, Stat1, Stat3, Stat6, Steap4, Stk16, Stk3, Stk38l, Stox2, Stradb, Stx11, Stx2, Stx6, Stx7, Stxbp4, Stxbp5l, Sub1, Sulf1, Sulf2, Sult1a1, Sult1b1, Sult1c3, Sult1d1, Sult1e1, Sult2b1, Sult5a1, Sult6b2, Susd2, Svbp, Svep1, Svil, Syn2, Sync, Syngap1, Synj2, Synpo, Syt17, Syt3, Sytl3, Sytl4, Tacc1, Tacc3, Tagln, Tagln2, Tank, Taok3, Tbc1d1, Tbc1d14, Tbc1d16, Tbc1d19 (PMID 29391264)
- Tbc1d2b, Tbc1d5, Tbc1d8, Tbck, Tbx15, Tbx18, Tbx20, Tbx4, Tc2n, Tcaf1, Tcaf2, Tcaim, Tcea3, Tceal1, Tcf21, Tcf23, Tcf7, Tcf7l1, Tdo2, Tdrp, Tead2, Tead3, Tead4, Tectb, Tekt1, Tenm3, Tet1, Tex36, Tfcp2l1, Tfdp2, Tfpi2, Tg, Tgfb1, Tgfb1i1, Tgfb2, Tgfb3, Tgfbi, Tgfbr3, Tgif2, Tgm1, Thnsl2, Thra, Thrsp, Thy1, Tiam2, Ticam2, Tifa, Timd2, Timp2, Timp4, Tjp1, Tjp2, Tk1, Tkfc, Tlcd2, Tlcd3a, Tlcd5, Tll1, Tlr2, Tlr3, Tlr6, Tlr8, Tm4sf1, Tm4sf4, Tmc3, Tmcc3, Tmco5b, Tmem106a, Tmem123, Tmem132a, Tmem150c, Tmem164, Tmem184a, Tmem19, Tmem204, Tmem216, Tmem220, Tmem229b, Tmem232, Tmem243, Tmem263, Tmem37, Tmem45a, Tmem47, Tmem51, Tmem63b, Tmem63c, Tmem64, Tmem67, Tmem70, Tmem71, Tmem86a, Tmem86b, Tmem97, Tmod1, Tmprss13, Tmsb4x, Tmt1b, Tmtc1, Tmtc4, Tnfaip2, Tnfaip3, Tnfaip6, Tnfrsf11a, Tnfrsf11b, Tnfrsf14, Tnfsf10, Tnfsf13, Tnip1, Cnot12, Tnn, Tnnc1, Tnni3, Tnnt2, Tnrc6b, Tns1, Tor4a, Tox3, Tp53i11, Tp53inp2, Tpm1, Tpst1, Tpst2, Trabd2b, Traf1, Trak1, Trak2, Tram1, Tram2, Trdmt1, Trhde, Trim14, Trim2, Trim21, Trim34, Trim47, Trim55, Trmt9b, Trpc4, Trpm2, Trpm3, Trps1, Tsc22d1, Tshr, Tspan2, Tspan7, Tspan8, Tspyl4, Tstd3, Tsx (PMID 29391264)
- Ttc12, Ttc21b, Ttc23, Ttc28, Ttc7b, Ttc8, Ttll10, Ttll5, Ttpa, Ttyh2, Tulp3, Txnip, Tyms, Uba7, Ubd, Ubr3, Ubtd2, Uevld, UGT2B17, Ulk1, Ulk2, Unc79, Uox, Upk3b, Uroc1, Usp11, Usp2, Usp46, Ust, Slc22a28, Vamp5, Vash1, Vasn, Vcam1, Vegfd, Veph1, Vgll4, Vil1, Vim, Vipas39, Vnn1, Vps13c, Vps13d, Vps41, Vsig10, Vsnl1, Vsx1, Vtcn1, Vwa5a, Vwa7, Vxn, Wdr11, Wdr35, Wdr6, Wdr77, Wdr86, Wfikkn2, Wipi1, Wls, Wnk1, Wnt11, Wnt7a, Wrn, Xaf1, Xdh, Xirp2, Xk, Xkr9, Xpnpep2, Xrcc5, Ylpm1, Zbed3, Zbtb16, Zbtb4, Zbtb47, Zbtb7c, Zc2hc1a, Zc3h12a, Zcchc12, Zcchc24, Zdbf2, Zdhhc1, Zdhhc15, Zdhhc3, Zdhhc9, Zfhx4, Zfp113, Zfp136, Zfp189, Zfp260, Zfp266, Zfp354c, Zfp365, Zfp36l2, Zfp422, Zfp426, Zfp462, Zfp467, Zfp512b, Zfp518a, Zfp606, Zfp612, Zfp689, Zfp786, Zfp867, Zfp90, Zfta, Zhx1, Zhx3, Zmat1, Zmym3, Zmynd15, Znf750, Znrf1, Zpbp, Zscan20 (PMID 29391264)
- Actg1, Actn4, Adcy6, Atf6, Atp2b1, Atxn3, Bad, Cacna1c, Cadm1, Cdh5, Derl1, Dgki, Edem2, Ednrb, Ggt7, Glycam1, Icam2, Inpp4a, Inpp5j, Insr, Itgb1, Itgb8, Itpkb, L1cam, Lrrc4b, Man1b1, Map2k2, Mapk1, Mbtps2, Mef2a, Mir181d, Mir292, Mirlet7d, Mpzl1, Myl9, Ncam1, Nlgn2, Nos3, Npr2, Nrxn2, Ocln, Oprd1, Pard3, Pde3a, Pik3r2, Plaa, Pten, Nectin1, Nectin3, Rock1, RT1-N2, Sec31a, Slc8a2, Syvn1, Ube4b, Ufd1, Uggt1, Wfs1 (PMID 31464424)
- Gh1, Lhb, Prl, Tshb (PMID 20471459)
- C3, Esr1, Pgr (PMID 18790044)
- Hmox1, Sod1 (PMID 27092634)
- Hoxa10 (PMID 35114330)

Endosulfan results in increased expression of mRNA:
- 2700097O09Rikl, 6430548M08Rikl, Aars1, Abca4, Abcc2, Abcc3, Abcc4, Abcf1, Abcf2, Abcf3, Abcg4, Abhd14a, Abhd17b, Abhd3, Abtb2, Acaa2, Acap2, Acer1, Acer3, Ackr2, Acot2, Acot7, Acp3, Actl10, Actr3b, Acvr2b, Ada, Adck5, Adcy3, Adcy5, Adgb, Adgrf5, Adgrv1, Adissp, Adm, Adm2, Adrb2, Adss1, Aen, Afg3l2, Agap1, Ago2, Agpat2, Agt, Ahrr, Aifm3, Aimp2, Aip, Ak4, Ak6, Akap1, Akap17a, Akap6, Akirin2, Akna, Aknad1, Akr1a1, Akr1b1, Akr1c8, Akr7a3, Aldh1l1, Aldh3b1, Alg1, Alg2, Alkbh4, Alkbh5, Aloxe3, Alpl, Amd1, Amdhd1, Amdhd2, Amhr2, Ampd2, Ampd3, Amz1, Anapc16, Angpt4, Angptl6, Ank2, Ankdd1a, Ankrd13a, Ankrd16, Ankrd9, Anks6, Anxa3, Aox4, Ap1g2, Ap5b1, Apba1, Aplp1, Apoe, Aqp3, Arfgap1, Arfgap3, Arfgef3, Arfrp1, Arhgap10, Arhgap22, Arhgap45, Arhgdia, Arhgef5, Arid3a, Arid3b, Arl10, Arl5a, Arl5b, Arl6ip4, Armc7, Arpp19, Arrdc3, Asb1, Asf1a, Asf1b, Asmtl, Asns, Asnsd1, Aspg, Asph, Asxl3, Atad5, Atf3, Atf4, Atf5, Atf6, Atf6b, Atg101, Atg13, Atp1a3, Atp1b4, Atp2a3, Atp5if1, Atp6v0d2, Atp6v1b2, Atp6v1f, Atp6v1g1, Atxn7l2, Avil, Avpi1, Avpr1a, Azin1, B3galt6, B3gat3, B3gnt8, B4gat1, Bach1, Batf3, Bcar3, Bcat1, Bcl2a1, Bcl2l1 (PMID 29391264)
- Bcl2l11, Bdh2, Bean1, Bend3, Bet1, Bhlha15, Bhlhe41, Bicd1, Bid, Bin2, Blcap, Blnk, Bloc1s3, Blvrb, Bmp2, Bmp8b, Bnip3, Bod1, Bola1, Bop1, Borcs6, Braf, Brcc3, Bri3bp, Brme1, Bspry, Btbd16, Btbd19, Btg3, Bysl, C13h1orf53, C14h5orf52, C17h6orf52, C1qtnf12, C2cd4c, C2h4orf46, Fam194c, C5ar1, C5h1orf122, C5h1orf159, C7h19orf25, C8h11orf71, C8h15orf61, Cables1, Cabp2, Cacfd1, Cacna2d2, Cactin, Cage1, Calhm4, Calr3, Camk2d, Camk2n2, Camkk1, Capn5, Ca8, Carmil2, Carns1, Caskin1, Casp4, Cat, Catsperd, Cbarp, Cbr1, Cbx4, Vma22, Ccdc124, Ccdc134, Ccdc137, Ccdc154, Ccdc163, Ccdc61, Ccdc77, Ccdc86, Ccdc88b, Ccdc92, Ccl12, Ccl27, Ccl3, Ccl4, Ccnf, Ccnk, Ccnq, Ccr1, Ccr7, Cct4, Cct6b, Cd14, Cd22, Cd300le, Cd44, Cd55, Cd68, Cd99, Cdan1, Cdc25b, Cdc37l1, Cdc7, Cdca2, Cdca5, Cdca7, Cdk2ap2, Cdk5r1, Cdkn1a, Cdkn3, Cdpf1, Cdr2l, Cds1, Cds2, Cdt1, Cdv3, Cebpa, Cebpe, Cel, Cenpi, Cenpk, Cenpn, Cenpo, Cep55, Cep76, Cers6, Ces1a, Ces2j, Cfap141, Cfap157, Cfap96, Cfp, Ch25h, Chac1, Chaf1b, Chchd10, Chchd4, Chchd5, Chpf, Chpf2, Chrm3, Chrnb2, Chst12, Chst13, Chst15, Ciapin1, Ciart, Cimap2, Cited1, Ckap2, Ckap4, Cks1b, Clca2, Clcf1, Clcn7 (PMID 29391264)
- Cldn23, Cldn3, Cldn4, Clhc1, Clic5, Clip2, Clk3, Cln3, Cln8, Clock, Clstn2, Cmbl, Cmip, Cmtm4, Cmtm7, Cmtr2, Cnbp, Cnksr1, Cnnm1, Cnnm4, Cnppd1, Cnpy3, Cog3, Coil, Col20a1, Commd6, Comp, Comtd1, Cope, Cops7b, Cotl1, Cox10, Cox17, Cox18, Cox6a2, Cpeb1, Cplx1, Cpne9, Cpsf4, Cpt1b, Cracd, Crcp, Creg1, Crip2, Crlf2, Crtc1, Cryl1, Csdc2, Csf2, Csf2rb, Csmd1, Cspg4, Csrnp1, Cst6, Cstb, Cth, Ctns, Ctsb, Ctsc, Ctsk, Ctsl, Cutal, Cutc, Cxcl10, Cxcr4, Cxcr5, Cxxc1, Cyb5d1, Cyb5d2, Cyb5r2, Cym, Cyp26a1, Cyp26b1, Cyp27b1, Cyp2a3, Cyp2c12, Cyp2c13, Cyp2c24, Cyp2c6, Cyp2c7, Cyp2d2, Cyp2e1, Cyp2t1, Cyp2u1, Cyp3a18, Cyp3a9, Cyren, Dact2, Dcaf10, Dchs1, Dclk1, Dcxr, Ddhd1, Ddit3, Ddit4l, Ddx39a, Ddx49, Ddx56, Dedd2, Defb1, Dennd2c, Det1, Dgkh, Dgkk, Dhcr24, Dhodh, Dhrsx, Dido1, Dipk1b, Dkkl1, Dmpk, Dnaaf1, Dnajb11, Dnajb13, Dnajb3, Dnajb9, Dnajc25, Dnajc3, Dnajc30, Dnase1, Dnase2b, Dner, Dnlz, Dnph1, Doc2a, Doc2g, Dohh, Dok1, Dok3, Dok5, Dot1l, Dph2, Dph3, Dph5, Dpm1, Dpp7, Dsc2, Dsc3, Dsel, Dtwd1, Duox1, Dus4l, Dusp12, Dusp2, Dusp23, Dusp4, Dusp5, Dusp6, Dxo, Dyrk3 (PMID 29391264)
- E4f1, Eaf1, Ebna1bp2, Ednra, Ednrb, Eef1d, Eef1e1, Eef2, Eef2kmt, Efcc1, Egfl7, Eid1, Eif1a, Eif1ad, Eif2b3, Eif4ebp1, Elf4, Ell, Elmod2, Elovl7, Emc6, Emp1, Emp2, Emp3, Eng, Eno2, Eno3, Enpp3, Entpd5, Epop, Epor, Eprs1, Eps8, Erc2, Ercc1, Erfe, Erlin1, Ern1, Esm1, Esrra, Exoc3l1, Exosc4, Exosc6, Extl1, Faap100, Fabp3, Fabp5, Fadd, Fads6, Fahd1, Fam110a, Timcc, Fam151a, Fam161b, Fam174c, Fam187b, Fam20c, Fam220a, Fam227b, Fam229a, Fam241a, Fam241b, Sack1g, Fancf, Fat3, Fbxl12, Fbxo15, Fbxo24, Fbxo30, Fcgbp, Fcgr2a, Fcgr2b, Fcgr3a, Fdx1, Fdx2, Fen1, Fermt3, Fgf22, Fgfbp3, Fhdc1, Fiz1, Flcn, Flnc, Fmc1, Fmo5, Fnip2, Fosl1, Foxa2, Foxc2, Foxred2, Frrs1, Fscn2, Fscn3, Fth1, Ftl1, Fundc2, C1h19orf48, Fzd7, Gaa, Gab2, Gabpb2, Gadd45a, Gadd45b, Gadd45g, Gal, Galk2, Galnt3, Galnt6, Galnt7, Garin5a, Gas2l3, Gatad2a, Gatc, Gch1, Gclc, Gclm, Gde1, Gdf1, Gdf15, Gemin7l1, Get4, Gfer, Gfod1, Gfpt2, Gfra3, Gga2, Ggct, Ggn, Ggnbp1, Ggta1, Gins3, Gjb2, Gjb3, Gk5, Glb1l2, Glyatl1, Gmds, Gmfg, Gmnn, Gnat1, Gnb1l, Gng5, Gng8, Gnpda1, Gnpda2, Gorasp1, Gpat3, Gpatch3, Gpatch4, Gpc1 (PMID 29391264)
- Gpd1l, Gpn2, Gpnmb, Gpr108, Gpr160, Gpr19, Gprc5a, Gprc5b, Gprc5c, Gprc5d, Gpsm1, Gpt, Grb7, Grin2c, Grin3b, Grina, Grk2, Grk5, Grn, Gsg1, Gsk3b, Gsn, Gsr, Gsta2, Gsta4, Gsta5, Gstk1, Gstm1, Gstm3, Gsto2, Gstp1, Gtf2f2, Gtpbp2, Gucy2g, Gzmk, H1f1, H1f4, H2aj, Hacd4, Hadhb, Haghl, Hal, Hap1, Hapln2, Haus3, Hbs1l, Hck, Hdac4, Herpud1, Hgh1, Hid1, Hils1, Hinfp, Hip1r, Hirip3, Hist1h2bq, Hist2h2aa2, Hjurp, Hk2, Hk3, Hlf, Hlx, Hm13, Hmga1, Hmga2, Hmox1, Homer3, Hopx, Hoxb2, Hpdl, Hs3st3b1, Hsd17b1, Hsd17b2, Hsdl1, Hsf4, Hsp90b1, Hspa4l, Hspa8, Hspa9, Hspb1, Hspb8, Hvcn1, Icam2, Id1, Ifi27l2a, Ifit3, Ifitm1, Ifrd1, Ifrd2, Ift20, Igdcc3, Igfbp5, Igfbp6, Igsf23, Igsf8, Il12rb2, Il15ra, Il17ra, Il17re, Il1a, Il1rn, Il21r, Il23a, Il2rb, Il5ra, Il7, Il9r, Ildr2, Ilf3, Imp3, Imp4, Inha, Inip, Inpp4b, Insl6, Insyn1, Ints6, Ipcef1, Ipo5, Iqub, Irag1, Irgc, Irs2, Irs3, Irx2, Irx5, Isg15, Isg20l2, Isyna1, Itfg2, Itga3, Itga7, Itgae, Itgax, Itgb1bp2, Itgb7, Itih2, Itpk1, Ivns1abp, Jaml, Jazf1, Jmjd7, Jph1, Kat8, Kazn, Kbtbd11, Kbtbd6, Kbtbd8, Kcmf1, Kcnh1 (PMID 29391264)
- Kcnh2, Kcnj14, Kcnj15, Kcnj3, Kcnj8, Kcnk7, Kcnn1, Kcnn4, Kcnt2, Kcp, Kctd19, Kctd2, Kctd4, Kctd6, Kctd7, Kdm6b, Kdm8, Khk, Kics2, Kif1a, Kif21b, Kif22, Kif3c, Kif5a, Kifc1, Kit, Klf1, Klf15, Klf2, Klf4, Klf5, Klf9, Klhl21, Klhl30, Klhl40, Klhl41, Klrg2, Krt10, Krt17, Krt19, Krt23, Krt7, Lacc1, Lag3, Lamp1, Lamtor1, Lat, Lcp1, Lcp2, Letm2, Lgals3, Lgi3, Lgmn, Lilrb4, Lin37, Lin52, Lin54, Lins1, Lipe, Lman2, Lnpk, Lonp1, Lonrf3, Loxl1, Loxl2, Lpcat1, Lpcat2, Lpxn, Lrfn4, Lrp12, Lrp2bp, Lrp3, Lrp8, Lrrc10b, Lrrc24, Lrrc32, Lrrc49, Lrrc51, Lrrc59, Lrrc66, Lrrc73, Lrrc75b, Lrrfip2, Lsm2, Lsm4, Ltbp1, Ltbp3, Lto1, Luc7l3, Ly6g6c, Lyc2, Lyl1, Lypd3, Lyset, Lysmd1, Lyz2, Macrod1, Mad2l2, Maff, Mafg, Mafk, Magi2, Mal, Mamdc4, Manf, Map10, Map1a, Map1s, Map2k1, Map3k10, Map6, Mapk13, Mapk8ip3, Mapkapk3, Marchf11, Marchf6, Mars2, Mat2a, Mbd3, Mblac1, Mcat, Mcfd2, Mcoln1, Mcoln2, Mcoln3, Mcrip1, Mcrip2, Mcub, Mdm2, Me1, Med8, Mef2b, Meiob, Meis2, Mepce, Mertk, Metrn, Mettl1, Mettl22, Mettl9, Mfsd11, Mfsd12, MFSD14A, Slc61a1, Mgarp, Mgat2, Mgat3, Mgst1, Mib2, Mmd2 (PMID 29391264)
- Mme, Mmp19, Mmp3, Mmp9, Mob3b, Mocos, Mpg, Mpv17l, Mpv17l2, Mri1, Mrm1, Mroh1, Mroh2a, Mroh8, Mrpl57, Mrps18b, Mrto4, Mslnl, Mt2, Mtfp1, Mthfd2, Mthfd2l, Mtrf1l, Mtss1, Mx1, Mx2, Myo9a, Mypop, Myrip, Hemk2, Naa11, Naa25, Naa50, Nagpa, Nags, Naif1, Nampt, Napb, Ncf1, Nucleolin, Ncln, Ncr3, Ndfip2, Ndrg1, Ndufs7, Necab2, Necap2, Nelfe, Rmp64, Neu1, Nexmif, Nfil3, Nfkbil1, Nfu1, Ngrn, Nhej1, Nherf1, Nherf2, Nhlrc1, Nhp2, Niban1, Niban2, Nid2, Nif3l1, Ninj1, Nipal1, Nipal3, Nkain1, Nkpd1, Nktr, Nle1, Nme2, Nme6, Nol12, Nol6, Nopchap1, Nox1, Npc1, Slc66a1, Npc1l1, Npff, Npm3, Nr1d1, Nr2c2ap, Nr2f1, Nr4a1, Nr4a3, Nr5a1, Nrap, Nrcam, Nrip2, Nrip3, Nrm, Nrp2, Nsfl1c, Nsl1, Nt5dc2, Nthl1, Ntmt1, Ntn3, Nucb2, NUDT10, Nudt11, Nudt16, Nudt9, Nuf2, Numbl, Nup43, Nup62, Nupr1, Nusap1, Nxph3, Nxt1, Nyap1, Oasl, Opn3, Orm1, Ormdl1, Osbp, Osbp2, Osbpl11, Oser1, Osgin1, Otud3, Ovol1, P4ha1, P4hb, Pacs2, Padi2, Pafah1b3, Paip2b, Paqr5, Parm1, Parp6, Paxx, Pbx3, Pcdh10, Pced1a, Pcf11, Pcgf1, Pcif1, Pcmt1, Pcsk4, Pcsk5, Pcsk6, Pcyox1l, Pdcd2, Pdcd2l, Pdcd6, Pde2a, Pdia3 (PMID 29391264)
